IMP biosynthesis via salvage pathway in Staphylococcus aureus (strain MW2)

Class: Purine metabolism

Sub-pathway: IMP from hypoxanthine
Step 1 of 1: Hypoxanthine-guanine phosphoribosyltransferase, gene hpt (MW0465), UniProt P65828, EC 2.4.2.8
  hypoxanthine + 5-phospho-alpha-D-ribose 1-diphosphate => IMP + diphosphate [RHEA:17973]
  guanine + 5-phospho-alpha-D-ribose 1-diphosphate => GMP + diphosphate [RHEA:25424]
  Cofactors: Mg(2+)
  Location: Cytoplasm
  Function: Purine salvage pathway enzyme that catalyzes the transfer of the ribosyl-5-phosphate group from 5-phospho-alpha-D-ribose 1-diphosphate (PRPP) to the N9 position of the 6-oxopurines hypoxanthine and guanine to form the corresponding ribonucleotides IMP (inosine 5'-monophosphate) and GMP (guanosine 5'-monophosphate), with the release of PPi.
  Evidence for the pathway: by similarity
